An enzyme

## Reaction
N1-[(S)-3-amino-3-carboxypropyl]agmatine + NADP+ + H2O = agmatine + L-aspartate 4-semialdehyde + NADPH + H+

## Reactions in KEGG
N1-[(S)-3-amino-3-carboxypropyl]agmatine + NADP+ + H2O <=> Agmatine + L-Aspartate 4-semialdehyde + NADPH + H+ (R13291)

## Substrates
N1-[(S)-3-amino-3-carboxypropyl]agmatine; NADP+; H2O

## Products
agmatine; L-aspartate 4-semialdehyde; NADPH; H+

## Pathways
Arginine and proline metabolism (map00330)
Metabolic pathways (map01100)
Biosynthesis of secondary metabolites (map01110)

This enzyme is carboxyaminopropylagmatine dehydrogenase.
EC 1.5.1.55
Class: Oxidoreductases > Acting on the CH-NH group of donors > With NAD+ or NADP+ as acceptor
Systematic name: N1-[(S)-2-aminobutanoate]agmatine:NADP+ oxidoreductase (agmatine-forming)
Also called: slr0049 (locus name)

## Comment
The enzyme, characterized from the cyanobacterium Synechocystis sp. PCC 6803, catalyses the reductive condensation of agmatine and L-aspartate 4-semialdehyde. It participates in a biosynthetic pathway for spermidine.

## Orthologs
carboxyaminopropylagmatine dehydrogenase (capadh, K27502)

## History
EC 1.5.1.55 created 2024

## References
Xi H et al. A bacterial spermidine biosynthetic pathway via carboxyaminopropylagmatine. Sci Adv 9:eadj9075 (2023) PMID:37878710
